Reaction: ATP + Myosin-heavy-chains = ADP + Myosin-heavy-chain-phosphates + Myosin heavy-chain phosphate
Not balanced or not checked.
Compounds:
- ATP (MNXM3; chebi:30616), C10H12N5O13P3, charge -4, SMILES NC1=NC=NC2=C1N=CN2[C@@H]1O[C@H](COP(=O)([O-])OP(=O)([O-])OP(=O)([O-])[O-])[C@@H](O)[C@H]1O
- Myosin-heavy-chains (MNXM570961; seedM:cpd27550)
- ADP (MNXM40333; chebi:456216), C10H12N5O10P2, charge -3, SMILES NC1=NC=NC2=C1N=CN2[C@@H]1O[C@H](COP(=O)([O-])OP(=O)([O-])[O-])[C@@H](O)[C@H]1O
- Myosin-heavy-chain-phosphates (MNXM570960; seedM:cpd27549)
- Myosin heavy-chain phosphate (MNXM93603; keggC:C03874), C5H9N2O6P*2, charge 0, SMILES [*]NC(=O)[C@@H](NC([*])=O)[C@@H](C)OP(=O)(O)O

The same reaction in each source database:
- ModelSEED: ATP + Myosin-heavy-chains = ADP + Myosin heavy-chain phosphate + Myosin-heavy-chain-phosphates

Names: [Myosin heavy-chain] kinase; 2.7.11.7-RXN.m; [myosin heavy-chain] kinase
EC numbers: 2.7.11.7 ([myosin heavy-chain] kinase)
Source identifiers: ModelSEED rxn27528
MetaNetX MNXR178081
